L-Cysteate (cpd00395) in ModelSEED biochemistry

formula C3H6NO5S, charge -1, mass 168.0; SMILES [NH3+][C@@H](CS(=O)(=O)[O-])C(=O)[O-]; InChIKey XVOYSCVBGLVSOL-REOHCLBHSA-M

Synonyms: (2R)-2-amino-3-sulfopropanoic acid; (2R)-2-ammonio-3-sulfonatopropanoate; (2R)-2-azaniumyl-3-sulfonatopropanoate; (R)-cysteate; 2-Amino-3-sulfopropionic acid; 2-amino-3-sulfopropionic acid; 3-Sulfoalanine; 3-sulfo-L-alanine

KEGG C00506; MetaCyc L-CYSTEATE; ChEBI 58090; BiGG Lcyst

Formed in:
- H2O [inside] + ATP [inside] + L-Cysteate [outside] => ADP [inside] + Phosphate [inside] + H+ [inside] + L-Cysteate [inside] (rxn05599)
- H+ [outside] + L-Cysteate [outside] <=> H+ [inside] + L-Cysteate [inside] (rxn12602)
- Sulfite + phosphoserine => Phosphate + L-Cysteate (rxn16371, EC 2.5.1.76)
- L-Cysteate [inside] <=> L-Cysteate [outside] (rxn33226)
Consumed in:
- H+ + H2S + L-Cysteate => Sulfite + L-Cysteine (rxn00651, EC 4.4.1.10)
- H+ + L-Cysteate => CO2 + Taurine (rxn01231, EC 4.1.1.-, 4.1.1.15)
- 2-Oxoglutarate + L-Cysteate <=> L-Glutamate + 3-Sulfopyruvate (rxn01757, EC 2.6.1.1)
- NADH + H+ + L-Cysteate => H2O + NAD + 3-Sulfinoalanine (rxn01758)
- Adenosine 3-5-bisphosphate + L-Cysteate => 3-phosphoadenylylsulfate + H+ + Dehydroalanine (rxn01759)
- H2O + L-Cysteate => NH3 + Pyruvate + Sulfite (rxn07450, EC 4.4.1.25)
- 2-Oxoglutarate + L-Cysteate <=> 3-Sulfopyruvate + DL-Glutamate (rxn31662, EC 2.6.1.1)
- L-Cysteate => Sulfite + Dehydroalanine (rxn46747)